ALDH2, aldehyde dehydrogenase 2 family (mitochondrial) (Homo sapiens)
============================================================

Lipid-related gene in the LIPID MAPS Proteome Database (LMP002629). Gene ID 217. UniProt P05091.

Synonyms: ALDH-E2; ALDHI; ALDM
Map Location: 12q24.2
EC Number: 1.2.1.3
Summary: This protein belongs to the aldehyde dehydrogenase family of proteins. Aldehyde dehydrogenase is the second enzyme of the major oxidative pathway of alcohol metabolism. Two major liver isoforms of aldehyde dehydrogenase, cytosolic and mitochondrial, can be distinguished by their electrophoretic mobilities, kinetic properties, and subcellular localizations. Most Caucasians have two major isozymes, while approximately 50% of Orientals have the cytosolic isozyme but not the mitochondrial isozyme. A remarkably higher frequency of acute alcohol intoxication among Orientals than among Caucasians could be related to the absence of a catalytically active form of the mitochondrial isozyme. The increased exposure to acetaldehyde in individuals with the catalytically inactive form may also confer greater susceptibility to many types of cancer. This gene encodes a mitochondrial isoform, which has a low Km for acetaldehydes, and is localized in mitochondrial matrix. Alternative splicing results in multiple transcript variants encoding distinct isoforms.[provided by RefSeq, Mar 2011]
Catalytic Activity: An aldehyde + NAD(+) + H(2)O = a carboxylate + NADH.
Pathway: Alcohol metabolism; ethanol degradation; acetate from ethanol: step 2/2.
Similarity: Belongs to the aldehyde dehydrogenase family.
Subcellular Location: Mitochondrion matrix.
Subunit: Homotetramer.
KEGG pathways: Glycolysis / Gluconeogenesis
BioCyc pathways: noradrenaline and adrenaline degradation; phenylalanine degradation IV (mammalian, via side chain); serotonin degradation
GO function: aldehyde dehydrogenase (NAD) activity (EXP); aldehyde dehydrogenase [NAD(P)+] activity (TAS); electron carrier activity (TAS)
GO process: alcohol metabolic process (TAS); carbohydrate metabolic process (TAS); ethanol catabolic process (IEA); ethanol oxidation (TAS); neurotransmitter biosynthetic process (TAS); small molecule metabolic process (TAS); synaptic transmission (TAS); xenobiotic metabolic process (TAS)
GO component: extracellular vesicular exosome (IDA); mitochondrial matrix (TAS)
Domains: Aldehyde dehydrogenase N-terminal domain; Aldehyde dehydrogenase domain; Aldehyde dehydrogenase, C-terminal; Aldehyde dehydrogenase, cysteine active site; Aldehyde dehydrogenase, glutamic acid active site; Aldehyde/histidinol dehydrogenase